Organism: Homo sapiens
Source: OmniPath curated transcription factor targets

Targets, with the resources that list them (5):
- CDKN2A (cyclin dependent kinase inhibitor 2A): CollecTRI, DoRothEA, HTRI, HTRIdb; PMID 19340300
- CYP3A4 (cytochrome P450 family 3 subfamily A member 4): CollecTRI, DoRothEA, ExTRI, GEREDB, SIGNOR, TRRUST; PMID 18004209
- ALDOB (aldolase, fructose-bisphosphate B): CollecTRI, DoRothEA, ExTRI, SIGNOR, TRRUST; PMID 7843280, 8165139, 8383844
- ACKR1 (atypical chemokine receptor 1 (Duffy blood group)): CollecTRI, DoRothEA, TRRUST; PMID 22122911
- CYP7A1 (cytochrome P450 family 7 subfamily A member 1): CollecTRI, DoRothEA, ExTRI, NTNU.Curated, SIGNOR, TRRUST; PMID 15066123, 17660447, 8405996, 8617210, 9398001

Transcription factor: DBP (D-box binding PAR bZIP transcription factor)
